Pathway figure: Cell-free expression (CFE)-based thermophilic biocatalyst for the carbon-negative synthesis of serine and glycine from formate, bicarbonate, and ammonia
Paper: Cell-Free-Based
Thermophilic Biocatalyst for the Synthesis
of Amino Acids from One-Carbon Feedstocks. Ray Westenberg, et al. ACS Synth Biol. 2025 Oct 18;14(11). PMC12645577, F1

Caption: Cell-free expression (CFE)-based thermophilic biocatalyst for the carbon-negative synthesis of serine and glycine from formate, bicarbonate, and ammonia. (A) CFE-based thermophilic formate-to-serine biocatalyst. Enzyme (blue): MT_fhs, Moorella thermoacetica formate-tetrahydrofolate ligase; MT_folD, M. thermoacetica bifunctional protein performing the activities of methenyltetrahydrofolate cyclohydrolase and methylenetetrahydrofolate dehydrogenase; MT_gcvHLPT, M. thermoacetica glycine cleavage system H, L, P, and T proteins; MT_lipM, M. thermoacetica octanoyltransferase; MT_shmt, M. thermoacetica serine hydroxymethyltransferase; ptdh*, Pseudomonas stutzeri phosphite dehydrogenase mutant. Substrates (green, red): H2CO3, bicarbonate, NH3, ammonia. Metabolites (gray): CHO–THF, 10-formyltetrahydrofolate, CH2–THF, 5,10-methylenetetrahydrofolate. Cofactors (brown): THF, tetrahydrofolate, ATP, NAD­(P)­H. (B) Cartoon representation of carbons (formate, bicarbonate) incorporated into glycine and serine. (C) Equations for stoichiometric yield and formate incorporation used in this study. (D) CFE-based thermophilic biocatalyst bioprocess. Step 1: One-pot expression of pathway genes for biocatalyst generation. Step 2: Biocatalyst dilution. Step 3: Heat denaturation of the mesophilic CFE machinery followed by debris removal via centrifugation. Step 4: Thermophilic biocatalysis performs chemical synthesis at mesophilic temperatures (30 °C). (D) Synthesis of serine and glycine from formate, bicarbonate, and ammonia obtained via a CFE-based mesophilic formate-to-serine biocatalyst (Chowdhury et al. 2024) or the CFE-based thermophilic formate-to-serine biocatalyst (this work). Reaction conditions: Gene expression: 30 °C, 16 h; dilution: 10×; heat denaturation: 50 °C, 10 min; chemical synthesis: 30 °C, 4 h; supplementation: 2 mM CH2O2, 2 mM THF, 1 mM H2CO3, 1 mM NH3, 2 mM ATP, 1 mM NADH, 2 mM NADPH, 5 mM Na2HPO3. The bars represent the mean ± standard error of the mean (SEM), n = 3, ****p < 0.0001. Data were analyzed using a two-way ANOVA followed by a multiple comparisons test via the Tukey method. Calculations can be found in Table S2
